Organism: Thermotoga sp. RQ2
Source: RegPrecise 3
Regulator type: RNA regulatory element
Size: 8 genes in 1 operons
Method: comparative genomics reconstruction; positions are relative to the first gene's start codon

Regulated operons:
- asd-dapF-dapA-dapB-dapD-lysC-lysA-dapL. Element: TTGACCCGACGGAGG... at -267 (score 90.7). Genes: asd (TRQ2_1417): Aspartate-semialdehyde dehydrogenase (EC 1.2.1.11); dapF (TRQ2_1416): Diaminopimelate epimerase (EC 5.1.1.7); dapA (TRQ2_1415): Dihydrodipicolinate synthase (EC 4.2.1.52); dapB (TRQ2_1414): Dihydrodipicolinate reductase (EC 1.3.1.26); dapD (TRQ2_1413): 2,3,4,5-tetrahydropyridine-2,6-dicarboxylate N-acetyltransferase (EC 2.3.1.89); lysC (TRQ2_1412): Aspartokinase (EC 2.7.2.4); lysA (TRQ2_1411): Diaminopimelate decarboxylase (EC 4.1.1.20); dapL (TRQ2_1410): N-acetyl-L,L-diaminopimelate deacetylase (EC 3.5.1.47).

Regulon: Lysine regulon
Biological process: Lysine biosynthesis
Effector: Lysine
Regulator family: RF00168
Regulog: Lysine - Thermotogales
